MNXR115561: nonpolar-amino-acid-transporting ATPase

Reaction: H(+) (MNXM1) [side 1] + ADP (MNXM40333) [side 1] + nonpolar amino acid (MNXM64889) [side 1] + phosphate (MNXM9) [side 1] = ATP (MNXM3) [side 1] + nonpolar amino acid (MNXM64889) [side 2] + H2O (WATER) [side 1]
Mass and charge balanced. Transport between compartments.
Compounds:
- H(+) (MNXM1; mnx:PROTON), H, charge 1, SMILES [H+]
- ADP (MNXM40333; chebi:456216), C10H12N5O10P2, charge -3, SMILES NC1=NC=NC2=C1N=CN2[C@@H]1O[C@H](COP(=O)([O-])OP(=O)([O-])[O-])[C@@H](O)[C@H]1O
- nonpolar amino acid (MNXM64889; chebi:25588)
- phosphate (MNXM9; chebi:43474), HO4P, charge -2, SMILES [H]OP(=O)([O-])[O-]
- ATP (MNXM3; chebi:30616), C10H12N5O13P3, charge -4, SMILES NC1=NC=NC2=C1N=CN2[C@@H]1O[C@H](COP(=O)([O-])OP(=O)([O-])OP(=O)([O-])[O-])[C@@H](O)[C@H]1O
- H2O (WATER; mnx:WATER), H2O, charge 0, SMILES [H]O[H]
EC numbers: 3.6.3.22 (Transferred entry: 7.4.2.2); 7.4.2.2 (ABC-type nonpolar-amino-acid transporter)

The same reaction in each source database:
- MetaCyc 3.6.3.22-RXN: a non-polar amino acid [outside] + H2O [inside] + ATP [inside] => a non-polar amino acid [inside] + phosphate [inside] + ADP [inside]
- ModelSEED rxn18580 (nonpolar-amino-acid-transporting ATPase; 3.6.3.22-RXN.ce; ATP phosphohydrolase (nonpolar-amino-acid-transporting)): H2O [inside] + ATP [inside] + Non-polar-amino-acids [outside] = ADP [inside] + Phosphate [inside] + H+ [inside] + Non-polar-amino-acids [inside]
